Organism: Pseudomonas aeruginosa PAO1
Source: PAMDB

## Proteins
Phosphomethylpyrimidine synthase (thiC, PA4973); Hydroxymethylpyrimidine/phosphomethylpyrimidine kinase (thiD, PA3975)

## Metabolites
ATP; ADP; Hydrogen ion; CO; formate; L-Methionine; 5'-Deoxyadenosine; 4-Amino-2-methyl-5-phosphomethylpyrimidine; 2-Methyl-4-amino-5-hydroxymethylpyrimidine diphosphate; 5-amino-1-(5-phospho-β-D-ribosyl)imidazole; S-Adenosylmethionine

Pathway: 4-amino-2-methyl-5-diphosphomethylpyrimidine biosynthesis (PWY-6890)